Type: protein
Organism: Homo sapiens

Targets:
1. [this protein] up-regulates Axonal_growth_cone_formation (phenotype) (indirect). PMID 18508258
2. [this protein] up-regulates Neurite_outgrowth (phenotype) (indirect). PMID 18508258

Regulator: EVL
Identifier: Q9UI08
Protein name: Ena/VASP-like protein